RHEA:27786: 2-oxoglutarate dehydrogenase system

Enzyme classification: EC 1.2.1.105, 2-oxoglutarate dehydrogenase system
Equation: 2-oxoglutarate + NAD(+) + CoA = succinyl-CoA + CO2 + NADH
Left side:
- 2-oxoglutarate [2-oxoglutarate(2−)]: CHEBI:16810; formula C5H4O5, charge -2; SMILES O=C([O-])CCC(=O)C(=O)[O-]
- NAD(+) [NAD(1−)]: CHEBI:57540; formula C21H26N7O14P2, charge -1; SMILES NC(=O)c1ccc[n+]([C@@H]2O[C@H](COP(=O)([O-])OP(=O)([O-])OC[C@H]3O[C@@H](n4cnc5c(N)ncnc54)[C@H](O)[C@@H]3O)[C@@H](O)[C@H]2O)c1
- CoA [coenzyme A(4−)]: CHEBI:57287; formula C21H32N7O16P3S, charge -4; SMILES CC(C)(COP(=O)([O-])OP(=O)([O-])OC[C@H]1O[C@@H](n2cnc3c(N)ncnc32)[C@H](O)[C@@H]1OP(=O)([O-])[O-])[C@@H](O)C(=O)NCCC(=O)NCCS
Right side:
- succinyl-CoA [succinyl-CoA(5−)]: CHEBI:57292; formula C25H35N7O19P3S, charge -5; SMILES CC(C)(COP(=O)([O-])OP(=O)([O-])OC[C@H]1O[C@@H](n2cnc3c(N)ncnc32)[C@H](O)[C@@H]1OP(=O)([O-])[O-])[C@@H](O)C(=O)NCCC(=O)NCCSC(=O)CCC(=O)[O-]
- CO2 [carbon dioxide]: CHEBI:16526; formula CO2, charge 0; SMILES O=C=O
- NADH [NADH(2−)]: CHEBI:57945; formula C21H27N7O14P2, charge -2; SMILES NC(=O)C1=CN([C@@H]2O[C@H](COP(=O)([O-])OP(=O)([O-])OC[C@H]3O[C@@H](n4cnc5c(N)ncnc54)[C@H](O)[C@@H]3O)[C@@H](O)[C@H]2O)C=CC1
Reaction SMILES (left to right): O=C([O-])CCC(=O)C(=O)[O-].NC(=O)C1=CC=C[N+]([C@@H]2O[C@H](COP(=O)([O-])OP(=O)([O-])OC[C@H]3O[C@@H](N4C=NC5=C4N=CN=C5N)[C@H](O)[C@@H]3O)[C@@H](O)[C@H]2O)=C1.CC(C)(COP(=O)([O-])OP(=O)([O-])OC[C@H]1O[C@@H](N2C=NC3=C2N=CN=C3N)[C@H](O)[C@@H]1OP(=O)([O-])[O-])[C@@H](O)C(=O)NCCC(=O)NCCS>>CC(C)(COP(=O)([O-])OP(=O)([O-])OC[C@H]1O[C@@H](N2C=NC3=C2N=CN=C3N)[C@H](O)[C@@H]1OP(=O)([O-])[O-])[C@@H](O)C(=O)NCCC(=O)NCCSC(=O)CCC(=O)[O-].O=C=O.NC(=O)C1=CN([C@@H]2O[C@H](COP(=O)([O-])OP(=O)([O-])OC[C@H]3O[C@@H](N4C=NC5=C4N=CN=C5N)[C@H](O)[C@@H]3O)[C@@H](O)[C@H]2O)C=CC1
Status: approved, chemically balanced.
Cross-references: EcoCyc 2OXOGLUTARATEDEH-RXN; MetaCyc 2OXOGLUTARATEDEH-RXN; KEGG R08549
Comment: Multi-step reaction: RHEA:12188 and RHEA:15213 and RHEA:15045

Literature: PMID:21809826, PMID:40108300, PMID:18004749, PMID:17367808, PMID:9677295, PMID:16338405, PMID:11477096, PMID:1554728
